PTH1R-RAMP2 complex
Homo sapiens, CORUM

RAMP2 acts as a specific allosteric modulator of PTH1R, shifting PTH1R to a unique preactivated state that permits faster activation in a ligand-specific manner. Moreover, RAMP2 modulates PTH1R downstream signaling in an agonist-dependent manner, most notably increasing the PTH-mediated Gi3 signaling sensitivity. Additionally, RAMP2 increases both PTH- and PTHrP-triggered beta-arrestin2 recruitment to PTH1R (PMID: 35914163).

Functions: plasma membrane; G protein-coupled receptor signaling pathway
Cell line: HEL293 cells
Purification: confocal microscopy
Reference: PMID 12446722

Subunits (2):
- PTH1R (parathyroid hormone 1 receptor): Parathyroid hormone/parathyroid hormone-related peptide receptor
- RAMP2 (receptor activity modifying protein 2): Receptor activity-modifying protein 2
